Automatic matches of the figure's words to Homo sapiens gene names (unchecked): SRC, EXOC3, RHOA

Caption: HIV-1 Tat interacts with LRP leading to Src-dependent potentiation of the NMDAR and activation of the NOS/sGC/PKG signaling pathway. PKG activates a RhoA/ROCK signaling pathway leading to remodeling of the actin cytoskeleton and subsequent reduction of NMDAR function.
Paper: HIV-1 Tat activates a RhoA signaling pathway to reduce NMDA-evoked calcium responses in hippocampal neurons via an actin-dependent mechanism. Kelly A. Krogh, et al. J Neurochem. ;132(3):354-366. PMC4304915, Fig. 6
Pathway figure: HIV-1 Tat activates a RhoA signaling pathway to reduce NMDA-evoked calcium responses in hippocampal neurons via an actin-dependent mechanism
